Organism: Homo sapiens
Category: Metabolite Pathway / Disease

## Summary
Succinyl CoA: 3-Ketoacid CoA Transferase (SCOT) deficiency is a rare inherited metabolic disorder causing reduction of ketone body utilization. In normal functioning patients, ketone bodies such as Acetoacetate (AcAc) and 3‐hydroxybutyrate (3HB) are metabolized inside the liver from free fatty acids. Next, ketone bodies are transported to extrahepatic tissues via the blood stream. Once in extrahepatic tissues, SCOT converts AcAc to acetoacetyl‐CoA and T2 cleaves acetoacetyl‐CoA into acetyl‐CoA. This process is crucial for producing alternative energy sources to glucose in order to maintain blood glucose levels. Patients with SCOT deficiency have this process disturbed and ketoacidosis which is the acidification of the bloodstream due to excess ketone body accumulation, can occur. Current treatments include avoiding actions that could onset ketoacidosis such as fasting and early infusion of glucose. The severity of SCOT deficiency differs from patient to patient. Some exhibit severe genotypes where ketones are always in abundance in the body, while others could have mild genotypes with no preeminent ketosis however both could exhibit ketoacidotic episodes.

## Reactions and transport
1. (R)-3-Hydroxybutyric acid + NAD <=> Acetoacetic acid + NADH; enzyme: D-beta-hydroxybutyrate dehydrogenase, mitochondrial (BDH1); EC 1.1.1.30; in Mitochondrion
2. Acetoacetic acid => Carbon dioxide + Acetone; spontaneous; in Mitochondrion
3. Transport: Acetone [Cytoplasm] => Acetone [Extracellular Space]
4. Transport: Acetone [Mitochondrion] => Acetone [Cytoplasm]
5. Succinyl-CoA + Acetoacetic acid <=> Acetoacetyl-CoA + Succinic acid; enzyme: 3-oxoacid CoA-transferase 1 (OXCT1); EC 2.8.3.5; in Mitochondrion
6. Acetoacetyl-CoA + Water + Acetyl-CoA => Coenzyme A + 3-Hydroxy-3-methylglutaryl-CoA; in Mitochondrion
7. 3-Hydroxy-3-methylglutaryl-CoA => Acetoacetic acid + Acetyl-CoA; enzyme: Hydroxymethylglutaryl-CoA lyase, mitochondrial (HMGCL); EC 4.1.3.4; in Mitochondrion
8. 2 Acetyl-CoA <=> Acetoacetyl-CoA + Coenzyme A; enzyme: Acetyl-CoA acetyltransferase, mitochondrial (ACAT1); EC 2.3.1.9; in Mitochondrion

## Linked pathways
Fatty Acid Metabolism (SMP0000051) via Acetoacetyl-CoA; Pyruvate Metabolism (SMP0000060) via Acetyl-CoA, Acetoacetyl-CoA; Steroid Biosynthesis (SMP0000023) via 3-Hydroxy-3-methylglutaryl-CoA

## Proteins
Hydroxymethylglutaryl-CoA lyase, mitochondrial (HMGCL, P35914); Acetyl-CoA acetyltransferase, mitochondrial (ACAT1, P24752); Succinyl-CoA:3-ketoacid coenzyme A transferase 1, mitochondrial (OXCT1, P55809); D-beta-hydroxybutyrate dehydrogenase, mitochondrial (BDH1, Q02338)

## Metabolites
(R)-3-Hydroxybutyric acid; 3-Hydroxy-3-methylglutaryl-CoA; Acetoacetic acid; Acetoacetyl-CoA; Acetone; Acetyl-CoA; Carbon dioxide; Coenzyme A; NAD; NADH; Succinic acid; Succinyl-CoA; Water

## References
PMID 9521962, PMID 25559898, PMID 28695376, PMID 1979337, PMID 1684944, PMID 14702039, PMID 16940161, PMID 7893153, PMID 9305755, PMID 8617516, PMID 8440722, PMID 8751852

Pathway: Succinyl CoA: 3-Ketoacid CoA Transferase Deficiency (SMP0000569, PW000545)